CCDC84: innate immunity interactions
Curated in InnateDB. Organism: Homo sapiens.

LYL1 interacts with CCDC84 (physical association; CCDC84 dna). chromatin immunoprecipitation array, lymphocyte, chronic myeloid leukemia cell line, PMID 18160048